Caption: Model of siderophore interactions between piscibactin and vanchrobactin biosynthetic pathways. (A) Schematic representation of the interactions between vanchrobactin and piscibactin biosynthesis pathways. Functions encoded within the vanchrobactin gene cluster are denoted in purple, and those within piscibactin in green. (B) Updated model of the piscibactin biosynthesis pathway. Syn, synthase; A, adenylation domain; T, thyolation; Cy, heterocyclization; MT, methyltransferase; PCP, peptidyl carrier protein; PPTase, phosphopantetheinyl transferase; KS, ketosynthase; AT, acyltransferase; KR, ketoreductase; TE, thioesterase; TE-I, type I thioesterase; TE-II, type II thioesterase; Re, reductase
Paper: Siderophore systems at play: system interactions as drivers of diversification in pathogenic Vibrio. Marta A. Lages, et al. mBio. 2025 Sep;16(9). PMC12421891, F7
Pathway figure: Siderophore interactions between piscibactin and vanchrobactin biosynthetic pathways
